BR serine/threonine-protein kinase 2 (gene BRSK2, UniProt Q8IWQ3, HMDBP01277, locus 11p15.5); also called Serine/threonine-protein kinase 29, Serine/threonine-protein kinase SAD-A

Organism: Homo sapiens
EC: 2.7.11.1, 2.7.11.26
General function: Involved in protein kinase activity
Specific function: Required for the polarization of forebrain neurons which endows axons and dendrites with distinct properties, possibly by locally regulating phosphorylation of microtubule-associated proteins
Domains: Pkinase (PF00069)

Associated metabolites:
Magnesium; Adenosine triphosphate; ADP

Gene Ontology:
Function: protein kinase activity; protein serine/threonine kinase activity; atp binding; adenyl ribonucleotide binding; adenyl nucleotide binding; purine nucleoside binding; nucleoside binding; kinase activity; transferase activity, transferring phosphorus-containing groups; transferase activity; catalytic activity; binding
Process: protein amino acid phosphorylation; phosphorylation; phosphate metabolic process; phosphorus metabolic process; cellular metabolic process; metabolic process

References:
PMID 14702039, PMID 15489334, PMID 18669648, PMID 19690332, PMID 19369195, PMID 19413330, PMID 14976552, PMID 11124703, PMID 9929968